MNXR153567: ferrichrome transport via ABC system

Reaction: H(+) (MNXM1) [side 1] + ADP (MNXM40333) [side 1] + ferrichrome (MNXM733435) [side 1] + phosphate (MNXM9) [side 1] = ATP (MNXM3) [side 1] + ferrichrome (MNXM733435) [side 2] + H2O (WATER) [side 1]
Mass and charge balanced. Transport between compartments.
Compounds:
- H(+) (MNXM1; mnx:PROTON), H, charge 1, SMILES [H+]
- ADP (MNXM40333; chebi:456216), C10H12N5O10P2, charge -3, SMILES NC1=NC=NC2=C1N=CN2[C@@H]1O[C@H](COP(=O)([O-])OP(=O)([O-])[O-])[C@@H](O)[C@H]1O
- ferrichrome (MNXM733435; chebi:5019), C27H42FeN9O12, charge 0, SMILES CC1=[O+][Fe-3]2345ON1CCC[C@@H]1NC(=O)CNC(=O)CNC(=O)CNC(=O)[C@H](CCCN(O2)C(C)=[O+]3)NC(=O)[C@H](CCCN(O4)C(C)=[O+]5)NC1=O
- phosphate (MNXM9; chebi:43474), HO4P, charge -2, SMILES [H]OP(=O)([O-])[O-]
- ATP (MNXM3; chebi:30616), C10H12N5O13P3, charge -4, SMILES NC1=NC=NC2=C1N=CN2[C@@H]1O[C@H](COP(=O)([O-])OP(=O)([O-])OP(=O)([O-])[O-])[C@@H](O)[C@H]1O
- H2O (WATER; mnx:WATER), H2O, charge 0, SMILES [H]O[H]

The same reaction in each source database:
- MetaCyc TRANS-RXN-298: ferrichrome [outside] + ATP [inside] + H2O [inside] => ferrichrome [inside] + ADP [inside] + phosphate [inside] + H+ [inside]
- ModelSEED rxn05188 (ferrichrome transport via ABC system; FERRICHabc; Ferrichrome ABC transport): H2O [inside] + ATP [inside] + Ferrichrome [outside] = ADP [inside] + Phosphate [inside] + H+ [inside] + Ferrichrome [inside]
- ModelSEED rxn08493 (ferrichrome transport via ABC system (periplasm); FECRMabcpp; Ferrichrome ABC transport; ferrichrome transport via ABC system): H2O [inside] + ATP [inside] + Ferrichrome [outside] = ADP [inside] + Phosphate [inside] + H+ [inside] + Ferrichrome [inside]
